Schematic depiction of the strategy employed for mining the O-Man glycoproteome in cell lines with knock-out of COSMC, POMGNT1, POMT1, and POMT2
Mammalian O-mannosylation of cadherins and plexins is independent of protein O-mannosyltransferases 1 and 2. Ida Signe Bohse Larsen, et al. J Biol Chem. 2017 Jul 7;292(27):11586-11598. PMC5500819, F1

Schematic depiction of the strategy employed for mining the O-Man glycoproteome in cell lines with knock-out of COSMC, POMGNT1, POMT1, and POMT2. A, knock-out (KO), indicated by a red cross, of the two enzymes POMGnT1 and COSMC abrogates elongation of O-Man (left)- and O-GalNAc (right)-type glycosylation, respectively, resulting in truncated homogeneous O-glycan structures limited to O-Man and O-GalNAc. The POMGnT2-dependent elongation of O-Man glycans (left) is not affected. Knock-out of POMT1/2 abrogates the initiation of the classical O-Man glycosylation pathway. Solid and dashed lines represent single and multiple biosynthetic steps, respectively. B, quantitative differential labeling of isogenic HEK293 cells using stable dimethyl isotopes; total cell lysate tryptic digests from COSMC/POMGNT1 double KO and COSMC/POMGNT1/POMT1/POMT2 quadruple KO are differentially labeled with stable isotopes, mixed in a 1:1 ratio, and enriched for O-Man and O-GalNAc glycopeptides by ConA or VVA LWAC, respectively. Enriched glycopeptides from both LWAC steps are identified and quantified by nLC-MS/MS.

Candidate Homo sapiens genes, from OCR of the figure and alias matching: POMGNT2, POMT1, POMT2, MGAT5, POMGNT1, HLA-DRB1
